Biosynthesis of mathermycin in Marinactinospora thermotolerans

Organism: Marinactinospora thermotolerans (NCBI taxon 531310)
Biosynthetic class: ribosomal, RiPP
Locus: KY938841.1
Annotation: completeness unknown, quality questionable.

Compounds
mathermycin

Genes, in cluster order
ARW80048.1 (254 aa, + strand): SARP. predicted role: regulatory
ARW80049.1 (121 aa, + strand): hypothetical protein
ARW80050.1 (79 aa, + strand): structural protein
ARW80051.1 (1069 aa, + strand): class-II lanthipeptide synthetase. predicted role: biosynthetic; domains DUF4135, LANC_like
ARW80052.1 (300 aa, + strand): non-heme FeII-dependent hydroxylase. predicted role: biosynthetic, additional; domains TIGR03798
ARW80053.1 (348 aa, + strand): putative ABC transporter. predicted role: transport
ARW80054.1 (292 aa, + strand): putative ABC-2 type transporter. predicted role: transport

References: PMID 28576760